RIB4 (SGD:S000005503)
GO-CAM causal activity model. Organism: Saccharomyces cerevisiae S288C.

Annotated activities:
- RIB4 has 6,7-dimethyl-8-ribityllumazine synthase activity [PMID 7559556]
- RIB4 acts in riboflavin biosynthetic process [PMID 7559556]
Other statements:
- RIB4 (located in cytoplasm) [PMID 14562095]
- RIB4 (located in mitochondrial intermembrane space) [PMID 22984289]
- RIB4 (located in nucleus) [PMID 14562095]